Signed pathway graph from Reactome. Organism: Homo sapiens.

Ran-GTP activates or gives rise to (+) Crm1:Ran GTPase:GDP; vRNP:M1:NEP; phosphate
Nuclear Pore Complex (NPC) activates or gives rise to (+) phosphate
vRNP Export Complex is a complex of XPO1, vRNP:M1:NEP
vRNP Export Complex activates or gives rise to (+) Crm1:Ran GTPase:GDP; vRNP:M1:NEP; phosphate

Genes (1): XPO1

Pathway: NEP/NS2 Interacts with the Cellular Export Machinery